4,4'-Methylenebis(N,N-dimethylaniline)
KEGG compound C14135
Also called: Michler's base

[Properties]
- Formula: C17H22N2
- Exact mass: 254.1783
- Mol weight: 254.37

[Cross-references]
- CAS: 101-61-1
- PubChem: 7846949
- ChEBI: 34370
- J-GLOBAL: J5.152G
